Pathway figure: Output of a fictitious combination of gene expression and mutations in version of the Calcium signaling pathway modified for illustrating the examples
Paper: Assessing the impact of mutations found in next generation sequencing data over human signaling pathways. Rosa D. Hernansaiz-Ballesteros, et al. Nucleic Acids Res. 2015 Jul 1;43(Web Server issue):W270-W275. PMC4489259, Figure 2
Automatic matches of the figure's words to Homo sapiens gene names (unchecked): CHRM1, GNAL, PRKACA, ADCY1, PLN, ATP2A1, TRPC1, CACNA1A, CHRNA7, MYLK, BST1, PHKA1, NOS1, CALML6, CAMK4, PLCB1, GNA11, PLCG1, EGFR, PLCD3, PLCE1, PLCZ1

Caption: Output of a fictitious combination of gene expression and mutations in version of the Calcium signaling pathway modified for illustrating the examples. The figure illustrates the possible effects due to the combination of gene expression and gene loss of function within the topology of a pathway. In the figure, blue background indicates gene expression, while gray background means no expression in the tissue studied. Yellow background means unknown expression in the tissue. Black arrow indicates signal transmission whereas gray arrow means no signal is transmitted. (A) signal deactivation: the gene GNA11 is expressed but harbors a deleterious mutation and the signal does not flux downstream; (B) signal activation: the repressor INH harbors a deleterious mutation and therefore cannot inhibit PLN and the signal flux, that would be interrupted here with a functional protein, is activated instead; (C) neutral effect: PLCG1 with a deleterious mutation does not transmit the signal, however, The signal is transmitted anyway from EGFR to both, ITPR1 and PRKCA, through the protein PLCD3, because the receptor-effector signaling circuit is internally redundant; (D) neutral effect: several examples show how mutations affect to genes that are not expressed in the tissue studied (CACNA1A, CACNA1I, RYR1, etc.) and consequently have no effect in the particular tissue of study.
